Candidate Homo sapiens genes, from OCR of the figure and alias matching: IGLL1

Caption: Individual gene name of the KEGG pathway of Val, Leu, and Ile degradation extracted by pathway analysis is shown as a metabolic map. Red asterisks indicate increased gene expression by microarray of Tg mice. Gene names corresponding to enzyme numbers with red asterisks are as follows: 2.8.3.5, 3-oxoacid CoA transferase 1; 2.3.1.16, acetyl-Coenzyme A acyltransferase 2 (mitochondrial 3-oxoacyl-Coenzyme A thiolase); 1.3.8.1, acyl-Coenzyme A dehydrogenase, short chain; 2.6.1.42, branched chain aminotransferase 2, mitochondrial; 1.2.4.4, branched chain ketoacid dehydrogenase E1, alpha polypeptide; 1.8.1.4, dihydrolipoamide dehydrogenase; 1.1.1.35, hydroxyacyl-Coenzyme A dehydrogenase; 4.2.1.17, hydroxyacyl-Coenzyme A dehydrogenase/3-ketoacyl-Coenzyme A thiolase/enoyl-Coenzyme A hydratase (trifunctional protein), alpha subunit; 5.1.99.1, methylmalonyl CoA epimerase; 1.1.1.31, 3-hydroxyisobutyrate dehydrogenase.
Paper: PGC-1α-Mediated Branched-Chain Amino Acid Metabolism in the Skeletal Muscle. Yukino Hatazawa, et al. PLoS One. 2014;9(3):e91006. PMC3956461, Figure 1
Pathway figure: PGC-1Alpha-Mediated Branched-Chain Amino Acid Metabolism in the Skeletal Muscle
